ethofumesate
Homo sapiens, Comparative Toxicogenomics Database, MeSH C412911

Ethofumesate results in decreased activity of protein:
- CYP2C19 (PMID 34147487)
